One subsystem of iRM23NL: Genome-scale metabolic model of Rothia mucilaginosa DSM20746 (BioModels MODEL2310240001), a genome-scale metabolic model of Rothia mucilaginosa ATCC 25296: 1 reaction.

- ATP + Benzoate + CoA + 4 H+ -> AMP + Benzoyl-CoA + Diphosphate in the cytosol. Benzoate CoA ligase (EC 6.2.1.25), no gene assigned.

Subsystem: Benzoate degradation